Possible Homo sapiens genes, matched automatically to the figure's text: PPIA, TRIM25, MAVS, IRF7, IRF3

Caption: RIG-I-like receptors (RLRs) have been identified as important cytoplasmic viral RNA sensors that recognize the genomic RNA and/or RNA replication intermediates of numerous viruses. The two RLR members retinoic acid-inducible gene-I protein (RIG-I) and melanoma differentiation-associated protein 5 (MDA5) are kept inactive in uninfected cells through the phosphorylation of their caspase activation and recruitment domains (CARDs) and carboxy-terminal domains (CTDs). In addition, RIG-I adopts a ‘closed’ auto-inhibited conformation. Following viral infection, RIG-I recognizes cytoplasmic viral short double-stranded RNA (dsRNA) that contains a 5′-triphosphate or 5′-diphosphate moiety, whereas MDA5 detects long dsRNA structures. Following the binding of RNA, RIG-I and MDA5 are dephosphorylated by PP1α or PP1γ, which induces the formation of a signalling-active CARD conformation. RIG-I is further activated by the Lys63-linked ubiquitylation of its CARDs that is mediated by tripartite motif protein 25 (TRIM25). Riplet, another E3 ubiquitin ligase, mediates the Lys63-linked ubiquitylation of the CTD of RIG-I, which is also crucial for the activation of RIG-I. Lys63-linked ubiquitylation induces the tetramerization of RIG-I (the signalling-active form of RIG-I), which subsequently interacts with the adaptor mitochondrial antiviral signalling protein (MAVS) on mitochondria, mitochondria-associated membranes (MAMs) or peroxisomes (not shown). The mitochondrial-targeting chaperone protein 14-3-3ε is essential for the translocation of RIG-I to mitochondrial MAVS. In the case of MDA5, binding to long dsRNA induces MDA5 filament formation, which subsequently enables MDA5 to bind to MAVS. MAVS activates TBK1 or IκB kinase-ε (IKKε) as well as the IKKα–IKKβ–IKKγ complex, which activate interferon (IFN) regulatory factor 3 (IRF3) and IRF7, and nuclear factor-κB (NF-κB), respectively, through phosphorylation events. IRF3 and/or IRF7 and NF-κB together with activator protein 1 (AP1; not illustrated) induce the gene expression of type I IFNs (mainly IFNα subtypes and IFNβ), type III IFNs (IFNλ subtypes), and many other pro-inflammatory cytokines and chemokines, to establish an antiviral state. Solid arrows indicate direct signalling events. Dashed arrows indicate indirect signalling events. DENV, dengue virus; HBV, hepatitis B virus; HCV, hepatitis C virus; IAV, influenza A virus; JEV, Japanese encephalitis virus; K63-Ub, Lys63-linked ubiquitylation; P, phosphate; PACT, protein kinase R activator; Ub, ubiquitin; WNV, West Nile virus.
Paper: Viral evasion of intracellular DNA and RNA sensing. Ying Kai Chan, et al. Nat Rev Microbiol. ;14(6):360-373. PMC5072394, F1
Pathway figure: Viral evasion of intracellular DNA and RNA sensing
